# The Mycobacterial Outer Membrane Calcium Channel (CpnT) Family (TC 1.B.164)

Transporter Classification Database family. Class 1: Channels/Pores; subclass 1.B: β-Barrel Porins.

The Mycobacterial Outer Membrane Calcium Channel (CpnT) Family CpnT has a dual function in uptake of nutrients including Ca2+ and induction of host cell death. The N-terminal domain (NTD) forms an outer membrane channel and is used for uptake of nutrients across the outer membrane. The secreted C-terminal toxic domain (TNT) acts as a glycohydrolase, which hydrolyzes the essential cellular coenzyme NAD+ in the cytosol of infected macrophages, leading to necrotic host cell death. Both functions are required for survival, replication and cytotoxicity of M. tuberculosis in macrophages (Danilchanka et al. 2014; Sun et al. 2015). This pathogen relies upon CpnT for the development of multidrug resistance via gene mutation and the evolutionary development of new calcium channels (D'Elia and Weinrauch 2023).